Participants:
- 3-oxo-triacontanoyl-CoA [3-oxotriacontanoyl-CoA(4−)]: CHEBI:74228; formula C51H88N7O18P3S, charge -4; SMILES CCCCCCCCCCCCCCCCCCCCCCCCCCCC(=O)CC(=O)SCCNC(=O)CCNC(=O)[C@H](O)C(C)(C)COP(=O)([O-])OP(=O)([O-])OC[C@H]1O[C@@H](n2cnc3c(N)ncnc32)[C@H](O)[C@@H]1OP(=O)([O-])[O-]
- NADPH [NADPH(4−)]: CHEBI:57783; formula C21H26N7O17P3, charge -4; SMILES NC(=O)C1=CN([C@@H]2O[C@H](COP(=O)([O-])OP(=O)([O-])OC[C@H]3O[C@@H](n4cnc5c(N)ncnc54)[C@H](OP(=O)([O-])[O-])[C@@H]3O)[C@@H](O)[C@H]2O)C=CC1
- H(+) [hydron]: CHEBI:15378; formula H, charge 1; SMILES [H+]
- (3R)-hydroxytriacontanoyl-CoA [(R)-3-hydroxytriacontanoyl-CoA(4−)]: CHEBI:76384; formula C51H90N7O18P3S, charge -4; SMILES CCCCCCCCCCCCCCCCCCCCCCCCCCC[C@@H](O)CC(=O)SCCNC(=O)CCNC(=O)[C@H](O)C(C)(C)COP(=O)([O-])OP(=O)([O-])OC[C@H]1O[C@@H](n2cnc3c(N)ncnc32)[C@H](O)[C@@H]1OP(=O)([O-])[O-]
- NADP(+) [NADP(3−)]: CHEBI:58349; formula C21H25N7O17P3, charge -3; SMILES NC(=O)c1ccc[n+]([C@@H]2O[C@H](COP(=O)([O-])OP(=O)([O-])OC[C@H]3O[C@@H](n4cnc5c(N)ncnc54)[C@H](OP(=O)([O-])[O-])[C@@H]3O)[C@@H](O)[C@H]2O)c1
Reaction SMILES (left to right): CCCCCCCCCCCCCCCCCCCCCCCCCCCC(=O)CC(=O)SCCNC(=O)CCNC(=O)[C@H](O)C(C)(C)COP(=O)([O-])OP(=O)([O-])OC[C@H]1O[C@@H](N2C=NC3=C2N=CN=C3N)[C@H](O)[C@@H]1OP(=O)([O-])[O-].NC(=O)C1=CN([C@@H]2O[C@H](COP(=O)([O-])OP(=O)([O-])OC[C@H]3O[C@@H](N4C=NC5=C4N=CN=C5N)[C@H](OP(=O)([O-])[O-])[C@@H]3O)[C@@H](O)[C@H]2O)C=CC1.[H+]>>CCCCCCCCCCCCCCCCCCCCCCCCCCC[C@@H](O)CC(=O)SCCNC(=O)CCNC(=O)[C@H](O)C(C)(C)COP(=O)([O-])OP(=O)([O-])OC[C@H]1O[C@@H](N2C=NC3=C2N=CN=C3N)[C@H](O)[C@@H]1OP(=O)([O-])[O-].NC(=O)C1=CC=C[N+]([C@@H]2O[C@H](COP(=O)([O-])OP(=O)([O-])OC[C@H]3O[C@@H](N4C=NC5=C4N=CN=C5N)[C@H](OP(=O)([O-])[O-])[C@@H]3O)[C@@H](O)[C@H]2O)=C1
Status: approved, chemically balanced.

Literature: PMID:12482854

These participants make up RHEA:39231: 3-oxo-triacontanoyl-CoA + NADPH + H(+) = (3R)-hydroxytriacontanoyl-CoA + NADP(+)
Gene Ontology function: GO:0018454 acetoacetyl-CoA reductase activity
Specific form of: a very-long-chain (3R)-3-hydroxyacyl-CoA + NADP(+) = a very-long-chain 3-oxoacyl-CoA + NADPH + H(+) (RHEA:48680)
